Curated chemical-gene interactions, Comparative Toxicogenomics Database
Organism: Homo sapiens

The compound results in decreased expression of mRNA:
- NFE2L2 (PMID 31967339)

Compound: 5-amino-o-cresol (MeSH C526646)
